Increased Cholinergic Signaling leads to Dysregulation of heart rate and vascular tone
Key event relationship 2005, AOP-Wiki
Upstream event: Increased Cholinergic Signaling
Downstream event: Dysregulation of heart rate and vascular tone

Part of:
- Acetylcholinesterase inhibition leading to acute mortality (AOP 16)

Description:
-
In the context of cholinergic toxicity induced by AChE inhibition, increased cholinergic signaling leads to impaired cardiovascular function because acetylcholine is an important signalling molecule in the heart. The vagus nerve and cardiomyocytes produce neuronal and non-neuronal acetylcholine, respectively (Saw, 2018, Beckmann, 2013). Cardiac function is controlled by the sympathetic and parasympathetic nervous systems.The heart is innervated by the vagus nerve, a cholinergic nerve that activates muscarinic acetylcholine receptors (M-ChR) on heart smooth muscle tissue.
-
While five different muscarinic receptors classes have been identified (M1-M5), the M2 receptor is most abundant in the heart and it is the most well-studied of the muscarinic receptors (Dhein, 2001, Zang, 2005). The M2 receptor is an inhibitory G-protein-coupled receptor that opens potassium channels in the cell membrane, which alters the heart smooth muscle cell electrophysiology and leads to arrhythmia and decreased heart rate (bradycardia) (Lodish, Zang, 2005).

Biological plausibility:
- The cardiovascular system is responsive to acetylcholine released by the vagus nerve and to non-neuronal acetylcholine released by cardiomyocytes. Acetylcholine acts on muscarinic receptors in the heart and overstimulation of the main muscarinic receptor (M2) leads to bradycardia in mammals and in fish. In addition to being responsive to muscarinic effects, cardiovascular function can also be impaired by neuronal nicotinic signalling, which produces tachycardia or increased heart rate (Costa, Duagsawasdi 1978).
- The role of acetylcholine in regulating heart rate via its action on M2 receptors is widely accepted dogma in pharmacology, toxicology, and physiology. There is an extensive body of literature on this relationship.
- Competitive antagonists of muscarinic acetylcholine receptors, like atropine, increase heart rate and are used to treat bradycardia.
- Carbachol-induced bradycardia was abolished by injection of a M2 mAChR morpholino antisense nucleotide in a dose dependent manner (Hsieh and Liao 2002).

Empirical evidence:
-
The presence of cholinergic muscarinic receptors and the effects of muscarinic signalling in the heart has been extensively studied. It is widely accepted that increased M2 muscarinic signalling in the heart leads to slowed heart rate (bradycardia). For reviews on cholinergic signalling in the heart, see Coot, 2013 and Olshansky, 2008,
-
A genetic M2-knockout in zebrafish demonstrated that the M2 receptor mediates bradycardia induced under hypoxic conditions. Heart rates were significantly lower in Zebrafish raised under hypoxic conditions from the time of fertilization. However, bradycardia was abolished or significantly reduced in the fish that lacked M2 expression, indicating that M2 is directly slowing heart rate in zebrafish (Steele, 2009)
- An acute (24-h) exposure of fingerling rainbow trout to acephate found a dose-dependent relationship between inhibition of AChE, decreased heart rate, and mortality. The LC50 values ranged from 1880-3160 mg/L, with 76-89% inhibition of AChE in dead fish (at a concentration of 950-4000 mg/L), and significant effects on the heart rate (significant decrease) and respiration rates (significant increase) at a concentration of 2,000 mg/L (Duangsawasdi 1978, 1979).

Uncertainties and inconsistencies:
- No known qualitative inconsistencies or uncertainties associated with this relationship.

Taxonomic applicability:
-
The presence of cholinergic effects mediated by the vagus nerve innervation of the heart has been extensively studied in many mammals, including humans, dogs, cats, rabbit, and monkeys (comprehensive review in Coote, 2013).
-
In fish, increased transmission of acetylcholine overstimulates the M2 muscarinic receptor regulating heart rate, causing hypoxic bradycardia.

References:
-
Dhein S, van Koppen CJ, Brodde OE. Muscarinic receptors in the mammalian heart. Pharmacol Res. 2001 Sep;44(3):161-82.
-
Zang WJ, Chen LN, Yu XJ. Progress in the study of vagal control of cardiac ventricles. Sheng Li Xue Bao. 2005 Dec 25;57(6):659-72.
-
Lodish H, Berk A, Zipursky SL, et al. Molecular Cell Biology. 4th edition. New York: W. H. Freeman; 2000.
-
Costa. Toxic effects of pesticides. In Casarett and Doull's Toxicology: The Basic Science of Poisons. 9th ed. pp 1055-1106.
-
Steele SL, Lo KH, Li VW, Cheng SH, Ekker M, Perry SF. 10.1152/ajpregu.00036.2009. Epub 2009 Jun 10. Loss of M2 muscarinic receptor function inhibits development of hypoxic bradycardia and alters cardiac beta-adrenergic sensitivity in larval zebrafish (Danio rerio). Am J Physiol Regul Integr Comp Physiol. 2009 Aug;297(2)
-
Coote, JH, Myths and realities of the cardiac vagus. J Physiol. 2013 Sep 1; 591(Pt 17): 4073–4085.
-
Olshansky B, Sabbah HN, Hauptman PJ, Colucci WS. Parasympathetic nervous system and heart failure: pathophysiology and potential implications for therapy. Circulation. 2008; 118(8): 863–871
-
Saw, Eng Leng et al. The non-neuronal cholinergic system in the heart: A comprehensive review. Journal of Molecular and Cellular Cardiology, v125, 129 - 139
-
Beckmann, J. Lips, K.S. The Non-Neuronal Cholinergic System in Health and Disease, Pharmacology 2013;92:286–302
-
Duangsawasdi M. 1978. Organophosphate insecticide toxicity in rainbow trout (Salmo gairdneri). Effects of temperature and investigations on the sites of action. PhD thesis. University of Manitoba, Manitoba, Canada.
-
Duangsawasdi M, Klaverkamp JF. 1979. Acephate and fenitrothion toxicity in rainbow trout: Effects of temperature stress and investigations on the sites of action. In Aquatic Toxicology, Vol 2, STP 667. ASTM International, Philadelphia, PA, USA, pp 35–51.